Galactose metabolism in Mycoplasmoides pneumoniae (strain ATCC 29342 / M129 / Subtype 1) (Mycoplasma pneumoniae)

Class: Carbohydrate metabolism

Member: UDP-glucose 4-epimerase, gene galE (MPN_257), UniProt P75517, EC 5.1.3.2
  UDP-alpha-D-glucose = UDP-alpha-D-galactose [RHEA:22168]
  Cofactors: NAD(+)
